# References for The Arenavirus Fusion Protein (AV-FP) Family (TC 1.G.8)

Cao, J., S. Dong, Y. Liu, M. Zhou, J. Guo, X. Jia, Y. Zhang, Y. Hou, M. Tian, G. Xiao, and W. Wang. (2021). Screening and Identification of Lujo Virus Entry Inhibitors From an Food and Drug Administration-Approved Drugs Library. Front Microbiol 12: 793519.
Igonet, S., M.C. Vaney, C. Vonhrein, G. Bricogne, E.A. Stura, H. Hengartner, B. Eschli, and F.A. Rey. (2011). X-ray structure of the arenavirus glycoprotein GP2 in its postfusion hairpin conformation. Proc. Natl. Acad. Sci. USA 108: 19967-19972.
York, J. and J.H. Nunberg. (2009). Intersubunit interactions modulate pH-induced activation of membrane fusion by the Junin virus envelope glycoprotein GPC. J. Virol. 83: 4121-4126.